Reaction: a reduced two electron carrier + all-trans-adonixanthin + O2 = all-trans-(3S,3'S)-astaxanthin + Acceptor + H2O
Not balanced or not checked.

The same reaction in each source database:
- ModelSEED: O2 + Adonixanthin + Donor-H2 = H2O + 2 H+ + Acceptor + 3,3'-dihydroxy-4,4'-diketo-beta,beta-carotene

Names: RXN-8190.c
EC numbers: 1.14.99.-
Source identifiers: ModelSEED rxn24674
MetaNetX MNXR177108
